MNXR106451: NADPH:acceptor oxidoreductase

Reaction: Reduced acceptor + NADP(+) = NADPH + Acceptor
Not balanced or not checked.
Compounds:
- Reduced acceptor (MNXM1102419; keggC:C00030)
- NADP(+) (MNXM5; chebi:58349), C21H25N7O17P3, charge -3, SMILES NC(=O)C1=CC=C[N+]([C@@H]2O[C@H](COP(=O)([O-])OP(=O)([O-])OC[C@H]3O[C@@H](N4C=NC5=C4N=CN=C5N)[C@H](OP(=O)([O-])[O-])[C@@H]3O)[C@@H](O)[C@H]2O)=C1
- NADPH (MNXM738702; chebi:57783), C21H26N7O17P3, charge -4, SMILES NC(=O)C1=CN([C@@H]2O[C@H](COP(=O)([O-])OP(=O)([O-])OC[C@H]3O[C@@H](N4C=NC5=C4N=CN=C5N)[C@H](OP(=O)([O-])[O-])[C@@H]3O)[C@@H](O)[C@H]2O)C=CC1
- Acceptor (MNXM8975; keggC:C00028)
EC numbers: 1.6.99.1 (NADPH dehydrogenase)

The same reaction in each source database:
- KEGG R00282 (NADPH:acceptor oxidoreductase): Acceptor + NADPH + H+ <=> Reduced acceptor + NADP+
